Effect of chronic alcohol intake on mammalian/mechanistic target of rapamycin complex 1 (mTORC1) signaling in white adipose tissue from mice
Alcohol, Adipose Tissue and Lipid Dysregulation. Jennifer L. Steiner, et al. Biomolecules. 2017 Mar;7(1):16. PMC5372728, F2

Effect of chronic alcohol intake on mammalian/mechanistic target of rapamycin complex 1 (mTORC1) signaling in white adipose tissue from mice. Bold arrows indicate activation of selected pathway components; red circles indicate an alcohol-induced increased in phosphorylation and the presumed activation of respective substrates; light blue circle indicates phosphorylation site not altered by alcohol; hashed lines indicated a hypothesized mechanism. Abbreviations: threonine (T) of given phosphorylation site; serine (S) of indicated phosphorylation site; tuberous sclerosis complex 1/2 (TSC); eukaryotic initiation factor 4E (eIF4E) binding protein 1 (4E-BP1); ribosomal protein S6 kinase (S6K1); ribosomal protein S6 (S6); elongation factor 2 kinase (eEF2K); and eukaryotic initiation factor 4B (eIF4B).

Possible Homo sapiens genes, matched automatically to the figure's text: TSC2, TSC1, EIF4E, EEF2K, EIF4B
